A compound

## Properties
* Formula: C9H17NO2
* Exact mass: 171.1259
* Mol weight: 171.24

## Classification
* Prodrugs [br08324.html]

The compound described above: Gabapentin
KEGG compound C07018

## Comment
* Same as: D00332

## Cross-references
* CAS: 60142-96-3
* PubChem: 9230
* PDB-CCD: GBN[PDBj]
